naphthyl-2-hydroxymethylsuccinyl-CoA dehydrogenase BnsD subunit
KEGG ortholog K19958
Symbol: bnsD
EC: 1.1.-.-

Reactions catalysed:
Naphthyl-2-hydroxymethyl-succinyl CoA <=> Naphthyl-2-oxomethyl-succinyl-CoA + 2 H+ (R06907)

Pathways:
Naphthalene degradation (map00626)
Microbial metabolism in diverse environments (map01120)
Degradation of aromatic compounds (map01220)

Cross-references:
GO: 0034847

References:
Selesi D et al. Combined genomic and proteomic approaches identify gene clusters involved in anaerobic 2-methylnaphthalene degradation in the sulfate-reducing enrichment culture N47. J Bacteriol 192:295-306 (2010) doi:10.1128/JB.00874-09
